Reaction: H2O + O2 + Agmatine <-> NH3 + H2O2 + 4-Guanidinobutanal (SABIO-RK)

Lathyrus cicera: diamine oxidase (EC 1.4.3.22). Source: Inactivation of copper-containing amine oxidases by turnover products (PMID 14686927).
  - O2 + H2O + Agmatine => H2O2 + 4-Guanidinobutanal + NH3; rate law Michaelis-Menten; pH 7.2, 25 °C; kcat 45.9 s^-1, kcat/Km(Agmatine) 9.4e+04 M^-1 s^-1